ZNF322 (Homo sapiens): relations recorded in Comparative Toxicogenomics Database
Gene-to-gene relations here were derived automatically, often by joining two papers through a shared chemical. They need not mean that one gene acts on the other.

ZNF322 is affected by CGP 52608 [PMID 28238834]; Lactic Acid [PMID 30851411]; Resveratrol [PMID 23557933]; aflatoxin B1 [PMID 27153756]; cadmium dichloride [PMID 26472689]; dicrotophos [PMID 28302478]; doxorubicin [PMID 29803840]; ethyl methanesulfonate [PMID 23649840]; formaldehyde [PMID 20655997]; methylarsonous acid [PMID 23487506]; methylmercury chloride [PMID 28001369]; sunitinib [PMID 31533062]; valproic acid [PMID 23179753, 27188386, 28001369].
ZNF322 is in a complex with RORA.